Ortholog: Eph receptor B2
KEGG ortholog K05111
Symbol: EPHB2, ERK, DRT
EC: 2.7.10.1

[Pathways]
* Axon guidance (map04360)

[Diseases]
* Bleeding disorder platelet-type (H01235)

[Functional classification]
* KEGG Orthology (KO) > Brite Hierarchies > Protein families: metabolism > Protein kinases
* Enzymes > 2. Transferases > 2.7  Transferring phosphorus-containing groups > 2.7.10  Protein-tyrosine kinases > 2.7.10.1  receptor protein-tyrosine kinase
* Protein kinases > Receptor tyrosine kinases (RTK) > EPH family [OT]

[Genes in model organisms]
* Homo sapiens (human): EPHB2
* Mus musculus (house mouse): Ephb2
* Rattus norvegicus (rat): Ephb2
* Danio rerio (zebrafish): ephb2b, ephb2a

[Cross-references]
* GO: 0005003

[References]
* Henkemeyer M et al. Immunolocalization of the Nuk receptor tyrosine kinase suggests roles in segmental patterning of the brain and axonogenesis. Oncogene 9:1001-14 (1994) PMID:8134103
* Pitulescu ME and Adams RH. Eph/ephrin molecules--a hub for signaling and endocytosis. Genes Dev 24:2480-92 (2010) doi:10.1101/gad.1973910
